2-hydroxydodecanoate (cpd38139) in ModelSEED biochemistry

formula C12H23O3, charge -1; SMILES CCCCCCCCCCC(O)C(=O)[O-]; InChIKey YDZIJQXINJLRLL-UHFFFAOYSA-M

Synonyms: 2-hydroxy-dodecanoate; 2-hydroxylaurate; alpha-hydroxy laurate; alpha-hydroxylaurate

ChEBI 141772

Formed in:
- H2O2 + ddca => H2O + 2-hydroxydodecanoate (rxn54295)
Consumed in:
- H2O2 + 2-hydroxydodecanoate => H2O + 2,3-dihydroxydodecanoate (rxn54296)
- O2 + 2-hydroxydodecanoate => H2O2 + 2-oxododecanoate (rxn56701)